Shisa3 (MGI:MGI:3041225)
GO-CAM causal activity model. Organism: Mus musculus.

Annotated activities:
- Shisa3 acts causally upstream of or within negative regulation of canonical Wnt signaling pathway (occurs in osteoblast) [PMID 31222549]